L-threonine degradation via oxydo-reductase pathway in Aliivibrio fischeri (strain ATCC 700601 / ES114) (Vibrio fischeri)

Class: Amino-acid degradation

Sub-pathway: glycine from L-threonine
Step 1 of 2: L-threonine 3-dehydrogenase, gene tdh (VF_A0417), UniProt Q5E0F9, EC 1.1.1.103
  L-threonine + NAD(+) = (2S)-2-amino-3-oxobutanoate + NADH + H(+) [RHEA:13161]
  Cofactors: Zn(2+)
  Location: Cytoplasm
  Evidence for the pathway: by sequence model
